microRNA: chi-miR-1271-3p
Species: Capra hircus
Database: miRTarBase
Content: experimentally tested microRNA to target interactions; genes are those of the organism named

Repressed targets with strong evidence (1):
- TXLNA (taxilin alpha): Luciferase reporter assay, qRT-PCR, RNA-seq (site ACCATGGGCTGAGCTCAGGCACT); PMID 34763659
